Ferritin heavy chain (gene FTH1, UniProt P02794, HMDBP08672, locus 11q13); also called Cell proliferation-inducing gene 15 protein, Ferritin H subunit

Organism: Homo sapiens
EC: 1.16.3.1
General function: Involved in oxidoreductase activity
Specific function: Stores iron in a soluble, non-toxic, readily available form. Important for iron homeostasis. Has ferroxidase activity. Iron is taken up in the ferrous form and deposited as ferric hydroxides after oxidation. Also plays a role in delivery of iron to cells. Mediates iron uptake in capsule cells of the developing kidney (By similarity).
Domains: Ferritin (PF00210)

Reactions
reaction R00078 (experimental data)

Associated metabolites
Fe2+; Copper; Oxygen; Water; Hydrogen Ion; Iron

Pathways
Mineral absorption (map04978); Porphyrin and chlorophyll metabolism (map00860)

Gene Ontology
Biological process: intracellular sequestering of iron ion; iron ion transport; negative regulation of fibroblast proliferation; post-Golgi vesicle-mediated transport; cellular membrane organization; transmembrane transport; immune response
Cellular component: mitochondrion; cytosol; intracellular ferritin complex
Function: ferric iron binding; iron ion binding; transition metal ion binding; cation binding; metal ion binding; binding; catalytic activity; ion binding; oxidoreductase activity
Molecular function: ferric iron binding; iron ion binding; ferroxidase activity
Process: cation transport; metabolic process; biological regulation; oxidation reduction; establishment of localization; transport; regulation of biological quality; ion transport; metal ion transport; transition metal ion transport; iron ion transport; homeostatic process; chemical homeostasis; ion homeostasis; cellular ion homeostasis; cellular cation homeostasis; cellular di-, tri-valent inorganic cation homeostasis; cellular iron ion homeostasis

References
PMID 14702039, PMID 15489334, PMID 19369195, PMID 15302935, PMID 17081983, PMID 16964243, PMID 17287340, PMID 18318008, PMID 3840162, PMID 3023856, PMID 6323167, PMID 3003694, PMID 3020541, PMID 7916709, PMID 6589621, PMID 1992356, PMID 9159481